alpha,alpha-trehalose(out) + ATP + H2O = alpha,alpha-trehalose(in) + ADP + phosphate + H(+)
Rhea reaction RHEA:75203

Left side:
- alpha,alpha-trehalose [α,α-trehalose] (outside): CHEBI:16551; formula C12H22O11, charge 0; SMILES OC[C@H]1O[C@H](O[C@H]2O[C@H](CO)[C@@H](O)[C@H](O)[C@H]2O)[C@H](O)[C@@H](O)[C@@H]1O
- ATP [ATP(4−)]: CHEBI:30616; formula C10H12N5O13P3, charge -4; SMILES Nc1ncnc2c1ncn2[C@@H]1O[C@H](COP(=O)([O-])OP(=O)([O-])OP(=O)([O-])[O-])[C@@H](O)[C@H]1O
- H2O [water]: CHEBI:15377; formula H2O, charge 0; SMILES O
Right side:
- alpha,alpha-trehalose [α,α-trehalose] (inside): CHEBI:16551; formula C12H22O11, charge 0; SMILES OC[C@H]1O[C@H](O[C@H]2O[C@H](CO)[C@@H](O)[C@H](O)[C@H]2O)[C@H](O)[C@@H](O)[C@@H]1O
- ADP [ADP(3−)]: CHEBI:456216; formula C10H12N5O10P2, charge -3; SMILES Nc1ncnc2c1ncn2[C@@H]1O[C@H](COP(=O)([O-])OP(=O)([O-])[O-])[C@@H](O)[C@H]1O
- phosphate [hydrogenphosphate]: CHEBI:43474; formula HO4P, charge -2; SMILES O=P([O-])([O-])O
- H(+) [hydron]: CHEBI:15378; formula H, charge 1; SMILES [H+]
Reaction SMILES (left to right): OC[C@H]1O[C@H](O[C@H]2O[C@H](CO)[C@@H](O)[C@H](O)[C@H]2O)[C@H](O)[C@@H](O)[C@@H]1O.NC1=NC=NC2=C1N=CN2[C@@H]1O[C@H](COP(=O)([O-])OP(=O)([O-])OP(=O)([O-])[O-])[C@@H](O)[C@H]1O.[H]O[H]>>OC[C@H]1O[C@H](O[C@H]2O[C@H](CO)[C@@H](O)[C@H](O)[C@H]2O)[C@H](O)[C@@H](O)[C@@H]1O.NC1=NC=NC2=C1N=CN2[C@@H]1O[C@H](COP(=O)([O-])OP(=O)([O-])[O-])[C@@H](O)[C@H]1O.O=P([O-])([O-])O.[H+]
Status: approved, transport across a membrane, chemically balanced.
Cross-references: MetaCyc RXN-21221

Enzymes curated in Swiss-Prot (2 proteins, 2 organisms):
- Mycobacterium tuberculosis (strain ATCC 25618 / H37Rv): sugC, Trehalose import ATP-binding protein SugC (P9WQI3; experimental; PMID:32092417)
- Mycobacterium tuberculosis (strain CDC 1551 / Oshkosh): sugC, Trehalose import ATP-binding protein SugC (P9WQI2; by similarity)

Literature: PMID:32092417, PMID:21118978
